Organism: Mus musculus
Source: CORUM 5.0

Subunits:
1. Rec8
2. Smc1b
3. Smc3
4. Sycp3

Complex: Meiotic cohesin complex